Fibroblast proliferation and differentiation
Key event 2012, AOP-Wiki

Level of organisation: Cellular
Upstream events: Non-coding RNA expression profile alteration
Downstream events: Airway remodeling

Part of:
- Adverse outcome pathway of PM-induced respiratory toxicity (AOP 452, as key event)